Cytokine “fine tuning” of enthesis tissue homeostasis as a pointer to spondyloarthritis pathogenesis with a focus on relevant TNF and IL-17 targeted therapies
Cytokine “fine tuning” of enthesis tissue homeostasis as a pointer to spondyloarthritis pathogenesis with a focus on relevant TNF and IL-17 targeted therapies. Tobias Russell, et al. Semin Immunopathol. 2021;43(2):193-206. PMC7990848, F2

a Beyond TNF and IL-17A other cytokines are indirectly involved in the axis. For example, IL-1, IL-6 and TGF-beta can prime IL-17A, IL-17F and IL-22 production and genetic polymorphisms in IL-1 an IL-6 are linked to AS. Independently of the impact on IL-17 pathway biology these cytokines can also directly impact on stromal and MSC biology. b The balance between immune activation in response to mechanical stress. Overactivation of the immune system in response to mechanical damage can lead to excessive repair as seen in SpA (red). Conversely blocking the immune system when excessive mechanical stress induced injury can be detrimental to the repair process or may render repair ineffective
